GBAF (SWI/SNF) ATP-dependent chromatin remodeling complex, ACTL6A-BICRAL-SMARCA4 variant
Organism: Homo sapiens
Complex Portal accession: CPX-4207
Also called: GBAF complex; non-canonical SWI/SNF complex; non-canonical BAF complex; mammalian SWI/SNF complex; GBAF ATP-dependent chromatin remodeling complex; SWI/SNF ATP-dependent chromatin remodelling complex; GBAF chromatin remodeling complex; SWI/SNF complex; SWItch/Sucrose Non-Fermentable complex; BAF complex; BRG1-associated factors complex; mSWI/SNF complex; GLTSCR1L-containing chromatin remodeling complex; ncBAF complex; non-canonical BRD9-containing BAF chromatin remodeling complex

An ATP-dependent chromatin remodeling complex that is predominately recruited to CTCF (P49711), KLF4 (O43474) and Sp5-dependent targets sites, promoters and enhancers, depending on cell type. Targeted to chromatin, especially to H3K27ac, H3K4me1 and H3K4me3 markers, via by the bromo domain of its BRD9 subunit. Recruitment may be aided by BRD4 (O60885), especially in embryonic stem cells (ESC). Acts predominantly as a transcriptional activator that regulates tissue development, cell differentiation and cell proliferation and maintains naive pluripotency in ESC. Mutation is several subunits are linked to various cancers. SS18-SSX fusion gene is a hallmark for synovial sarcoma and malignant rhabdoid tumour.

Properties: The SWI/SNF complexes have been reported as consisting of 8 to 14 subunits. It is likely that the two ATPases, SMARCA4/BRG1 and SMARCA2/BRM, do not co-occur in the same complex. It is unclear if the 3 BCL7 protein occur in the same complex or form further variants. May contain 2 instances of subunit SMARCC1. Closely related to BICRA (GLTSCR1) variant (CPX-4206). Distinguished from the canonical SWI/SNF complexes by the inclusion of BCL7A/B/C, BICRA, BRD9 and SS18 and lack of canonical core subunits ARID1A/B (O14497/Q8NFD5), DPF2 (Q92785), SMARCB1 (Q12824), or SMARCE1 (Q969G3).

Gene Ontology: positive regulation of cell population proliferation (GO:0008284); GBAF complex (GO:0140288); chromatin remodeling (GO:0006338); ATPase activity (GO:0016887); chromatin (GO:0000785); ATP binding (GO:0005524); negative regulation of cell differentiation (GO:0045596); regulation of transcription from RNA polymerase II promoter (GO:0006357); positive regulation of stem cell population maintenance (GO:1902459); ATPase-dependent chromatin remodeler activity (GO:0140658)

Components:
- ACTL6A (Actin-like protein 6A, UniProt O96019)
- SMARCA4 (SWI/SNF-related matrix-associated actin-dependent regulator of chromatin subfamily A member 4, UniProt P51532)
- ACTB (Actin, cytoplasmic 1, UniProt P60709)
- SS18 (Protein SSXT, UniProt Q15532)
- BCL7A (B-cell CLL/lymphoma 7 protein family member A, UniProt Q4VC05)
- BICRAL (BRD4-interacting chromatin-remodeling complex-associated protein-like, UniProt Q6AI39)
- BCL7C (B-cell CLL/lymphoma 7 protein family member C, UniProt Q8WUZ0)
- SMARCC1 (SWI/SNF complex subunit SMARCC1, UniProt Q92922)
- SMARCD1 (SWI/SNF-related matrix-associated actin-dependent regulator of chromatin subfamily D member 1, UniProt Q96GM5)
- BCL7B (B-cell CLL/lymphoma 7 protein family member B, UniProt Q9BQE9)
- BRD9 (Bromodomain-containing protein 9, UniProt Q9H8M2)

Disease: Malignant rhabdoid tumour (MRT) [EFO:0005701]: a very aggressive form of tumour originally described as a variant of Wilms tumour, which is primarily a kidney tumour that occurs mainly in children.; Synovial sarcoma [EFO:0001376]: A malignant neoplasm characterized by the chromosomal translocation t(X;18)(p11;q11). It can occur at any age, but mainly affects young adults, more commonly males. Although any site can be affected, the vast majority of the cases arise in the deep soft tissues of extremities, especially around the knee. Microscopically, synovial sarcoma is classified as monophasic (with a spindle or epithelial cell component) or biphasic (with both spindle and epithelial cell components). Synovial sarcomas can recur or metastasize to the lungs, bones, and lymph nodes.; Cancer [MONDO:0004992]: a variety of mutations in several subunits can cause a wide range of cancers. Mutations in the BGM homologue BRG1 (P51532) are particularly linked to tumorigenesis.
EC: 3.6.4
Evidence: biological system reconstruction evidence based on inference from background scientific knowledge used in manual assertion (ECO:0005547)
References: PMID PPR59167, PMID 11790558, PMID 23644491, PMID 9843504, PMID 28408647, PMID 30397315, PMID 12620226, PMID 29374058, PMID 30510198